Curated chemical-gene interactions, Comparative Toxicogenomics Database
Organism: Chamelea gallina

The compound results in increased expression of protein:
- ACT87E (PMID 12923779)

Compound: Copper (MeSH D003300)
